Innovative polymer engineering for the investigation of electrochemical properties and biosensing ability
Innovative polymer engineering for the investigation of electrochemical properties and biosensing ability. Sıla Can OSMANOĞULLARI, et al. Turk J Chem. 2023;47(5):1271-1284. PMC10760843, S2

Practical synthetic pathway for the synthesis of the 3-hexylthiophene-modified benzothiazole-based monomer (M2).
